Oxidants
organism not stated, Comparative Toxicogenomics Database, MeSH D016877

Interactions in context:
- SOD2 protein affects the susceptibility to Oxidants (PMID 18327084)

Effects on cell and tissue processes:
- Oxidants results in increased fatty acid oxidation (PMID 27806561)
- [Oxidants results in increased fatty acid oxidation] which results in increased oxidation of Docosahexaenoic Acids (PMID 27806561)
- [[Oxidants results in increased fatty acid oxidation] which results in increased oxidation of Docosahexaenoic Acids] which results in increased chemical synthesis of 4-hydroxy-7-oxo-5-heptenoic acid lactone (PMID 27806561)
